HECTD2: pathway-derived functional interactions
Reactome functional interaction network. Organism: Homo sapiens.

HECTD2 acts on [catalysis, same complex, shared input] UBE2A.
HECTD2 acts on and is acted on by [catalysis, same complex, shared input] RPS27A, UBA52, UBB, UBC.
HECTD2 acts on and is acted on by [catalysis, shared input] BTRC, CCNF, CUL1, DTX3L, FBXL12, FBXL13, FBXL14, FBXL15, FBXL16, FBXL18, FBXL19, FBXL20, FBXL21P, FBXL22, FBXL3, FBXL4, FBXL5, FBXL7, FBXL8, FBXO10, FBXO11, FBXO15, FBXO17, FBXO2, FBXO21, FBXO22, FBXO27, FBXO30, FBXO31, FBXO32, FBXO4, FBXO40, FBXO41, FBXO44, FBXO6, FBXO7, FBXO9, FBXW10, FBXW11, FBXW12, FBXW2, FBXW4, FBXW5, FBXW7, FBXW8, FBXW9, HERC5, HERC6, HUWE1, LMO7, LONRF1, MIB2, MYLIP, NEDD4L, RBBP6, RBCK1, RBX1, RLIM, RNF114, RNF115, RNF144B, RNF19A, RNF19B, RNF213, RNF217, SIAH1, SIAH2, SKP1, SKP2, SMURF2, SPSB1, TRIM21, TRIM36, TRIM69, TRIP12, UBR2, UNKL, WSB1, ZNRF1, ZNRF2.